Aluminum
Xenopus laevis, Comparative Toxicogenomics Database, MeSH D000535

Aluminum results in decreased activity of protein:
- GTF3A (PMID 8600461)

Aluminum results in increased activity of protein:
- HSF1 (PMID 9551088)
